A lipid-related gene of Arabidopsis thaliana (LIPID MAPS Proteome Database).

GO function: oxidoreductase activity (IEA)

Name of this entry: SDRB, short-chain dehydrogenase-reductase B (Arabidopsis thaliana).